Automatic matches of the figure's words to Homo sapiens gene names (unchecked): BAX, BAD, BIK, BMF, HRK, BOK

Caption: Classification of BCL-2 family proteins and their role in the regulation of the internal pathway of apoptosis. The family consists of three subgroups of proteins connected to each other by region of sequence homology, the so-called BCL-2 homology (BH) domains. BH3-only proteins, which normally possess only the BH3 domain, are activated by apoptotic stimuli to initiate signaling along the pathway. Proteins containing only BH3 interact with both BCL-2-associated X protein (Bax) and BCL-2 antagonist/killer (Bak) effectors and anti-apoptotic guardians. Guardians provide protection against apoptosis progression both by isolating proteins containing only BH3, thus inhibiting effector activation, and by direct neutralization of activated effector proteins. Upon release, the activated effectors oligomerize on the mitochondria outer membrane, which increases the permeability of this barrier. This allows the release of apoptogenic factors, primarily cytochrome c (cyt c), to the cytosol and subsequent activation of caspases.
Paper: Multiple Actions of Telomerase Reverse Transcriptase in Cell Death Regulation. Anastasia I. Palamarchuk, et al. Biomedicines. 2023 Apr;11(4). PMC10136030, F2
Pathway figure: Classification of BCL-2 family proteins and their role in the regulation of the internal pathway of apoptosis
